iEC1344_C: Fructose and mannose metabolism
Organism: Escherichia coli C
1 reaction and 1 gene.
The model file names no subsystems; reactions are grouped by the subsystem or pathway that their identifiers have in BiGG, VMH, KEGG or MetaCyc, so a group may be only a fragment of its pathway.

1. D sorbitol dehydrogenase  D fructose producing, EC 1.1.1.14, 1.1.1.15
   NAD+ + D-Sorbitol <-> D-Fructose + H+ + NADH  (cytosol)
   Genes: YjjN [locus_3010]